MetaCyc pathway: superpathway of demethylmenaquinol-6 biosynthesis I

10 reactions in ModelSEED biochemistry, ordered through shared intermediates.

1. rxn13477 | (2E,6E)-farnesyl-diphosphate:isopentenyl-diphosphate farnesyltranstransferase (adding 3 isopentenyl units) | 3 Isopentenyldiphosphate + Farnesyldiphosphate => 3 PPi + all-trans-Hexaprenyl diphosphate | EC 2.5.1.83
2. rxn21344 | RXN-9217.c | H+ + all-trans-Hexaprenyl diphosphate + 1-4-Dihydroxy-2-naphthoate => CO2 + PPi + DMKH2-6 | EC 2.5.1.74
3. rxn45134 | unnamed reaction | (nothing) => Chorismate | EC 5.4.4.2
4. rxn01258 | chorismate hydroxymutase | Chorismate <=> Isochorismate | EC 5.4.4.2, 5.4.99.6; dG'0 0.2 +/- 0.1 kcal/mol (openTECR)
5. rxn11702 | 2-succinyl-5-enolpyruvyl-6-hydroxy-3-cyclohexene-1-carboxylate synthase | 2-Oxoglutarate + H+ + Isochorismate <=> CO2 + 2-Succinyl-5-enolpyruvyl-6-hydroxy-3-cyclohexene-1-carboxylate | EC 2.2.1.9
6. rxn11703 | 2-succinyl-6-hydroxy-2,4-cyclohexadiene-1-carboxylate synthase | 2-Succinyl-5-enolpyruvyl-6-hydroxy-3-cyclohexene-1-carboxylate => Pyruvate + SHCHC | EC 4.2.99.20
7. rxn02832 | (1R,6R)-6-hydroxy-2-succinylcyclohexa-2,4-diene-1-carboxylate hydrolyase (2-succinylbenzoate-forming) | SHCHC => H2O + Succinylbenzoate | EC 4.2.1.113
8. rxn02831 | O-Succinylbenzoate:CoA ligase (AMP-forming) | ATP + CoA + Succinylbenzoate <=> PPi + AMP + Succinylbenzoyl-CoA | EC 6.2.1.26; dG'0 -3.2 +/- 1.6 kcal/mol (dGPredictor)
9. rxn05024 | 4-(2-carboxyphenyl)-4-oxobutanoyl-CoA dehydratase (cyclizing) | H+ + Succinylbenzoyl-CoA => H2O + 1,4-Dihydroxy-2-naphthoyl-CoA | EC 4.1.3.36
10. rxn05023 | 1,4-dihydroxy-2-naphthoyl-CoA hydrolase | H2O + 1,4-Dihydroxy-2-naphthoyl-CoA => CoA + H+ + 1-4-Dihydroxy-2-naphthoate | EC 3.1.2.28; dG'0 -6.9 +/- 0.4 kcal/mol (eQuilibrator)

Classes: Demethylmenaquinol-6 Biosynthesis; Demethylmenaquinol Biosynthesis; Menaquinol Biosynthesis; Quinol and Quinone Biosynthesis; Cofactor, Prosthetic Group, Electron Carrier, and Vitamin Biosynthesis

Contained in: superpathway of menaquinol-6 biosynthesis I

Contains: 2-carboxy-1,4-naphthoquinol biosynthesis; demethylmenaquinol-6 biosynthesis I; hexaprenyl diphosphate biosynthesis